Developmental pathways are frequently activated in cancer
Echoes of the embryo: using the developmental biology toolkit to study cancer. Nicole M. Aiello, et al. Dis Model Mech. 2016 Feb 1;9(2):105-114. PMC4770149, F1

Developmental pathways are frequently activated in cancer. WNT, HH and NOTCH pathways are involved in many aspects of embryogenesis, including, but not limited to, patterning, cell fate specification, proliferation and stem cell maintenance. Dysregulation of each of these signal transduction pathways has been implicated in tumor initiation. In each case, the pathway is activated upon binding of a ligand to a receptor on the plasma membrane. This sets off a cascade of events allowing an effector to translocate to the nucleus and affect gene transcription. Pathway genes that are typically inactivated in cancer are highlighted in red; genes that are frequently hyperactivated in cancer are shown in green. WNT, wingless-type MMTV integration site; FRZ, Frizzled; LRP, low-density lipoprotein receptor-related protein; APC, adenomatous polyposis coli; GSK3, glycogen synthase kinase-3; CTNNB, β-catenin; P, phosphorylation; TCF, T-cell-specific transcription factor; LEF, lymphoid enhancer binding factor; HH, hedgehog; PTC, patched; SMO, smoothened; GLI, GLI-family zinc finger; DLL, delta-like; JAG, jagged; NICD, notch intracellular domain; γ-sec, γ-secretase; RBPJ, recombination signaling binding protein for kappa J region.

Candidate Homo sapiens genes, from OCR of the figure and alias matching: SMO, APC, RBPJ
Candidate Mus musculus genes, from OCR of the figure and alias matching: Smo, Apc, Rbpj
